Predicted human protein complexes, hu.MAP 2.0, confidence level 4 of 5 (1 is the highest)

Complex 04583: NDUFC2, ECSIT
Complex 04591: PNMA8A, RARG
Complex 04592: ZNF302, RFPL4A, RFPL4B
Complex 04600: HDAC7, HINT1, TTF2
Complex 04601: SLC25A17, UBE4A, EVA1B, VSIG1, CDS1
Complex 04604: NOL10, AATF, NGDN
Complex 04605: FNBP4, DDX17
Complex 04606: NDUFAF4, NDUFA13, NDUFA3, ERCC8
Complex 04607: TGFBRAP1, VPS33A, TECPR2, VPS16, VPS18, VPS41, VPS11, VPS8
Complex 04608: ZNF589, NOTCH1, ZNF268, MAML1, RBPJ
Complex 04609: SDHAF3, SDHAF4
Complex 04614: DHX37, PDPK1
Complex 04617: MLLT10, ZC3H10, GULP1, CEBPG, DOT1L, MLLT6
Complex 04619: ZNF219, P3H2
Complex 04620: ACBD4, CNGA3, ACBD5
Complex 04631: PQBP1, IK
Complex 04632: IGF2BP2, IGF2BP1, ANKRD17, LARP1B, PABPC4, LARP1
Complex 04636: NDUFAB1, SDHAF1, LYRM2, LYRM7, OXSM
Complex 04639: PTPN13, MIPOL1, LRRC39, NINL, RGS2
Complex 04640: TARBP1, GNPAT, TELO2, BSG, DDC
Complex 04644: SERBP1, DHX29, BASP1
Complex 04645: ALDH8A1, ALDH1B1, ALDH6A1, HIBADH, LYPLA1, SHMT2, PHGDH, PEBP1, ALDH2, GOT2, UFM1, MDH1, GLRX, GPT2, ABAT, PEPD
Complex 04646: SMAD3, SMAD2, LEMD3, SMAD9
Complex 04647: EIF4ENIF1, GIGYF1, EIF4E2
Complex 04656: FRRS1L, PNPT1, TBRG4
Complex 04658: STK39, RELT
Complex 04663: DNAAF3, MON1A, RMC1, SP6
Complex 04665: LRRC8A, LRRC8D, LRRC8B, LRRC8C, LRRC8E
Complex 04667: METTL13, UBE2I, SUMO2, UBA2, SAE1
Complex 04668: SRSF12, SRSF10, PPHLN1, SRSF7, SRSF8, SRRM2, SRSF6, TRA2A, SRSF1, SRSF4, SRSF5, SRSF9, SAFB2, SRRM1, TRA2B, SRSF3, CLK3, PPIG, CLK2
Complex 04670: C1orf122, KIF18B, CEP135, TXLNB
Complex 04672: HSPA12B, PODXL
Complex 04675: SFT2D3, BTN2A2, BTN2A1, TMX4
Complex 04676: FAM217B, CLEC4M, HTR1B, CD209
Complex 04677: ATP6V0A2, ATP6V0A1, ATP6V0D1, SNX19, LEPR, MVD
Complex 04679: C2orf48, PCDH7, FAT3
Complex 04685: C6orf120, PGRMC1, B3GNT3
Complex 04687: CCNDBP1, RPLP0
Complex 04688: TRAF3IP1, ANKRD55, IFT172, IFT70B, CLUAP1, IFT70A, IFT27, IFT52, IFT56, IFT57, IFT74, IFT88, IFT25, IFT46, IFT22, IFT20, IFT80, IFT81
Complex 04699: NEO1, GK, GK3P